Candidate Homo sapiens genes, from OCR of the figure and alias matching: GALC, ARSA, UGT8

Caption: Biosynthetic pathway of sulfatide formation.
Paper: Brain Penetrable Inhibitors of Ceramide Galactosyltransferase for the Treatment of Lysosomal Storage Disorders. Sukanthini Thurairatnam, et al. ACS Med Chem Lett. 2020 Oct 8;11(10):2010-2016. PMC7549271, F1
Pathway figure: Brain Penetrable Inhibitors of Ceramide Galactosyltransferase for the Treatment of Lysosomal Storage Disorders
